A KEGG ortholog group

[Pathways]
* Mineral absorption (map04978)

[Functional classification]
* KEGG Orthology (KO) > Brite Hierarchies > Protein families: signaling and cellular processes > Transporters
* Enzymes > 7. Translocases > 7.2  Catalysing the translocation of inorganic cations > 7.2.1  Linked to oxidoreductase reactions > 7.2.1.3  ascorbate ferrireductase (transmembrane)
* Transporters > Other transporters > Transmembrane electron carriers

The ortholog described above: plasma membrane ascorbate-dependent reductase
KEGG ortholog K08370
Symbol: CYBRD1, Dcytb
EC: 7.2.1.3

[Genes in model organisms]
* Homo sapiens (human): CYBRD1
* Mus musculus (house mouse): Cybrd1
* Rattus norvegicus (rat): Cybrd1
* Danio rerio (zebrafish): cybrd1

[Cross-references]
* TC: 5.B.2.1

[References]
* McKie AT et al. An iron-regulated ferric reductase associated with the absorption of dietary iron. Science 291:1755-9 (2001) doi:10.1126/science.1057206
* Latunde-Dada GO et al. Molecular and functional roles of duodenal cytochrome B (Dcytb) in iron metabolism. Blood Cells Mol Dis 29:356-60 (2002) doi:10.1006/bcmd.2002.0574
* Mackenzie B and Garrick MD. Iron Imports. II. Iron uptake at the apical membrane in the intestine. Am J Physiol Gastrointest Liver Physiol 289:G981-6 (2005) doi:10.1152/ajpgi.00363.2005
